SynGO synapse annotation of Rpl24
Organism: Mus musculus
Type: Gene Ontology causal activity model
Rationale: 18/5/2018 Pim rule: NAS_CPLX_1 rationale: Ribosomes are present in the axonal compartment (Fig.1, RL22 used as marker protein using the RiboTag mouse line; electron and fluorescence microscopy) and protein translation is shown to occur in this compartment (PMID:27321671). RL24 is a generally accepted constituent of the ribosome. No functions of RL24 are known independent from the ribosomal complex. Inference to term "ribosome (GO:0005840)" part_of "presynapse (GO:0098793)" is trivial. C_ref CC: SynGO ID #1681 ("presynaptic ribosome") P_inf CC: SynGO ID #624 P_inf CC additional: - Bayes et al.(2012), PMID:23071613, TableS1, prep:psd - Distler et al.(2014), PMID:25211037, Table S1, prep:synapse Complex membership: RL24 protein is a fixed member of the 60S ribosomal subunit complex. - Shown in crystal structure (PMID:28138070, see Fig.1, name: el24) - GO annotations to "structural constituent of ribosome (GO:0003735)" (ISO and IEA). Experimental description: Briefly adult mouse brains (2-16 months, 20 animals, 10 g wet weight) were homogenized ... p. 915
Gene products: Rpl24

Annotated activities:
1. activity of Rpl24 [author statement without traceable support: PMID 16452087]
   occurs in: ribosome (part of presynapse) [PMID 16452087]